Organism: Homo sapiens

Regulation collected from pathway and interaction resources:
1. MAPK9 (Mitogen-activated protein kinase 9) acts on [this gene product] [HPRD, PhosphoPoint, SPIKE; PMID 16169070]
2. MITF (Microphthalmia-associated transcription factor) induces transcription of [this gene product] [ExTRI, PAZAR, SIGNOR, TFactS, TRRUST, DoRothEA confidence A; PMID 11481336, 11792706, 11818451, 11818452, 14962802, 15737031, 17105730, 1999537, 20058232]
3. SPI1 (Transcription factor PU.1) induces transcription of [this gene product] [ARACNe-GTEx, ExTRI, RegNetwork, SIGNOR, TRED, TRRUST, DoRothEA confidence A; PMID 11425859, 11481336, 14962802, 18063694]
4. NFATC1 (Nuclear factor of activated T-cells, cytoplasmic 1) induces transcription of [this gene product] [ExTRI, KEGG; PMID 20831919, 21413932]
5. TFE3 (Transcription factor E3) induces transcription of [this gene product] [ExTRI, GOA; PMID 11818452, 21209915]
6. FOS (Protein c-Fos) induces transcription of [this gene product] [ExTRI, HOCOMOCO, KEGG, PAZAR, DoRothEA confidence A; PMID 15073183]
7. FOXM1 (Forkhead box protein M1) induces transcription of [this gene product] [ExTRI, NTNU.Curated; PMID 23604121]
8. MYC (Myc proto-oncogene protein) induces transcription of [this gene product] [DoRothEA-A, HTRI, HTRIdb, RegNetwork, TRED, DoRothEA confidence A; PMID 12695333]
9. YY1 (Transcriptional repressor protein YY1) induces transcription of [this gene product] [ExTRI, NTNU.Curated; PMID 15563837]
10. Transcription factors without a cited paper, each regulates transcription of [this gene product]: FOSL1 [HOCOMOCO, KEGG, DoRothEA confidence C]
11. Small molecules without a cited paper, each acts on [this gene product]: 2733335 [CancerDrugsDB]
12. Binding partners, no direction known: CREB1 [KEGG]; EGR2 [HPRD, SPIKE; PMID 16169070]; PDCD5 [HPRD, SPIKE; PMID 16169070]; RPA2 [HPRD, SPIKE; PMID 16169070]; SLC35F6 [HPRD, SPIKE; PMID 16169070]; SNRNP40 [HPRD, SPIKE; PMID 16169070]; TNFSF10 [HPRD, SPIKE; PMID 16169070]; ZBTB16 [HPRD, SPIKE; PMID 16169070]

Intercellular roles and location: intracellular

Target: ACP5
Identifier: P13686
Protein name: Tartrate-resistant acid phosphatase type 5